Dihydroergocristine
KEGG drug group DG00284

Class
* Neuropsychiatric agent
* DG01964  Ergot alkaloid
* DG01963  Vasodilator, ergot alkaloid

Members
* D07834  Dihydroergocristine (BAN)
* D07833  Dihydroergocristine mesilate (BAN)

Comment
* ATC code: C04AE04
